Disease: Inherited thrombophilia
KEGG disease H00223
Also called: Thrombophilia due to thrombin defect (THPH)
Category: Hematologic disease

Congenital thrombophilias are inherited disorders associated with an increased tendency to venous thromboembolism caused by mutation of genes affecting the anticoagulant pathways of blood coagulation.

[Genes]
* (THPH1) F2 (coagulation factor II, thrombin)
* (THPH2) F5 (coagulation factor V)
* (THPH3/4) PROC (protein C, inactivator of coagulation factors Va and VIIIa)
* (THPH5/6) PROS1 (protein S)
* (THPH7) SERPINC1 (serpin family C member 1)
* (THPH8) F9 (coagulation factor IX)
* (THPH10) SERPIND1 (serpin family D member 1)
* (THPH11) HRG (histidine rich glycoprotein)
* (THPH12) THBD (thrombomodulin)
* (THPH13) F8 (coagulation factor VIII)
* FGA (fibrinogen alpha chain)
* FGB (fibrinogen beta chain)
* FGG (fibrinogen gamma chain)

[Pathways]
* Complement and coagulation cascades (hsa04610)
* Platelet activation (hsa04611)
* Neutrophil extracellular trap formation (hsa04613)
* Efferocytosis (hsa04148)

[Networks]
* Coagulation cascade (nt06514)
* Efferocytosis (nt06535)

[Subgroups]
* Antithrombin III deficiency
* Congenital dysfibrinogenemia

[Classification]
* Human diseases in ICD-11 classification > 03 Diseases of the blood or blood-forming organs > Coagulation defects, purpura or other haemorrhagic or related conditions > 3B61  Thrombophilia
* Pathway-based classification of diseases > Cellular process > nt06535  Efferocytosis
* Pathway-based classification of diseases > Immune system > nt06514  Coagulation cascade

[Cross-references]
* ICD-11: 3B61.0
* MeSH: D019851
* OMIM: 188050 188055 176860 612304 612336 300807 612356 613116 614486 301071

[References]
* Buchanan GS et al. The inherited thrombophilias: genetics, epidemiology, and laboratory evaluation. Best Pract Res Clin Obstet Gynaecol 17:397-411 (2003) doi:10.1016/S1521-6934(03)00010-5
* Simioni P et al. Inherited thrombophilia and venous thromboembolism. Semin Thromb Hemost 32:700-8 (2006) doi:10.1055/s-2006-951298
* Dahlback B. Advances in understanding pathogenic mechanisms of thrombophilic disorders. Blood 112:19-27 (2008) doi:10.1182/blood-2008-01-077909
* Dautaj A et al. Hereditary thrombophilia. Acta Biomed 90:44-46 (2019) PMID:31577252 [THPH, FGA, FGB, FGG]
* Miyawaki Y et al. Thrombosis from a prothrombin mutation conveying antithrombin resistance. N Engl J Med 366:2390-6 (2012) PMID:22716977 [THPH1]
* Bertina RM et al. Mutation in blood coagulation factor V associated with resistance to activated protein C. Nature 369:64-7 (1994) PMID:8164741 [THPH2]
* Romeo G et al. Hereditary thrombophilia: identification of nonsense and missense mutations in the protein C gene. Proc Natl Acad Sci U S A 84:2829-32 (1987) PMID:2437584 [THPH3]
* Millar DS et al. Molecular genetic analysis of severe protein C deficiency. Hum Genet 106:646-53 (2000) PMID:10942114 [THPH4]
* Formstone CJ et al. Detection and characterization of seven novel protein S (PROS) gene lesions: evaluation of reverse transcript-polymerase chain reaction as a mutation  screening strategy. Blood 86:2632-41 (1995) PMID:7545463 [THPH5]
* Pung-amritt P et al. Compound heterozygosity for one novel and one recurrent mutation in a Thai patient with severe protein S deficiency. Thromb Haemost 81:189-92 (1999) PMID:10063989 [THPH6]
* Koide T et al. Antithrombin III Toyama: replacement of arginine-47 by cysteine in hereditary abnormal antithrombin III that lacks heparin-binding ability. Proc Natl Acad Sci U S A 81:289-93 (1984) PMID:6582486 [THPH7]
* Simioni P et al. X-linked thrombophilia with a mutant factor IX (factor IX Padua). N Engl J Med 361:1671-5 (2009) PMID:19846852 [THPH8]
* Blinder MA et al. Heparin cofactor IIOslo. Mutation of Arg-189 to His decreases the affinity for dermatan sulfate. J Biol Chem 264:5128-33 (1989) PMID:2647747 [THPH10]
* Shigekiyo T et al. HRG Tokushima: molecular and cellular characterization of histidine-rich glycoprotein (HRG) deficiency. Blood 91:128-33 (1998) PMID:9414276 [THPH11]
* Anastasiou G et al. Thrombomodulin as a regulator of the anticoagulant pathway: implication in the development of thrombosis. Blood Coagul Fibrinolysis 23:1-10 (2012) PMID:22036808 [THPH12]
* Simioni P et al. Partial F8 gene duplication (factor VIII Padua) associated with high factor VIII levels and familial thrombophilia. Blood 137:2383-2393 (2021) PMID:33275657 [THPH13]
